MNXR105675: Y+LAT2 Utilized transport

Reaction: L-alanine [side 1] + Na(+) [side 2] + L-tryptophan [side 2] = L-alanine [side 2] + Na(+) [side 1] + L-tryptophan [side 1]
Mass and charge balanced. Transport between compartments.
Compounds:
- L-alanine (MNXM1105732; chebi:57972), C3H7NO2, charge 0, SMILES C[C@H]([NH3+])C(=O)[O-]
- Na(+) (MNXM27; chebi:29101), Na, charge 1, SMILES [Na+]
- L-tryptophan (MNXM741553; chebi:57912), C11H12N2O2, charge 0, SMILES [NH3+][C@@H](CC1=CNC2=C1C=CC=C2)C(=O)[O-]

The same reaction in each source database:
- BiGG r1748 (Y+LAT2 Utilized transport): Sodium [cytosol] + L-Tryptophan [cytosol] + L-Alanine [extracellular] = L-Alanine [cytosol] + Sodium [extracellular] + L-Tryptophan [extracellular]
- VMH r1748: Sodium [extracellular] + L-alanine [cytosol] + L-tryptophan [extracellular] => Sodium [cytosol] + L-alanine [extracellular] + L-tryptophan [cytosol]
